Pathway: L-proline biosynthesis
Organism: Erwinia tasmaniensis (strain DSM 17950 / CFBP 7177 / CIP 109463 / NCPPB 4357 / Et1/99)

Class: Amino-acid biosynthesis

Sub-pathway: L-glutamate 5-semialdehyde from L-glutamate
Step 1 of 2: Glutamate 5-kinase, gene proB (ETA_25940), UniProt B2VHM7, EC 2.7.2.11
  L-glutamate + ATP = L-glutamyl 5-phosphate + ADP [RHEA:14877]
  Location: Cytoplasm
  Function: Catalyzes the transfer of a phosphate group to glutamate to form L-glutamate 5-phosphate.
  Evidence for the pathway: by sequence model
Step 2 of 2: Gamma-glutamyl phosphate reductase, gene proA (ETA_25930), UniProt B2VHM6, EC 1.2.1.41
  L-glutamate 5-semialdehyde + phosphate + NADP(+) = L-glutamyl 5-phosphate + NADPH + H(+) [RHEA:19541]
  Location: Cytoplasm
  Evidence for the pathway: by sequence model
